MNXR96828: carbon monoxide dehydrogenase / acetyl-CoA synthase 2

Reaction: an oxidized adrenodoxin + 2 carbon monoxide(1+) + 2 H2O = 2 CO2 + a reduced  adrenodoxin
Not balanced or not checked.

The same reaction in each source database:
- ModelSEED rxn10800 (carbon monoxide dehydrogenase / acetyl-CoA synthase 2; CODH3): 2 H2O + 2 CO + Oxidized adrenodoxin = 2 CO2 + 2 H+ + Reduced adrenodoxin
